Category: Basal TF;Other;TF Gene
Organism: Homo sapiens
Source: Lambert2018, tfcat annot

Members (2):
- BRF1, GTF3C1